Selvaggio_etal_2019 (GINsim logical model, repository GINsim/GINsim.github.io)

v24
miR200 can interfere with  SNAIL and it's repressing activity on Ecad. There are several evidences indicating that miR200 increase ECad transcription. Added miR200-->ECad
v23
chaning FAK_SRC rule for level 2 activation
v22
Adding EGFR-->FAK_SRC, and changing the rules of FAK_SRC node (one activator to have level 1 and at least 2 to have level 2).
v21
v20
binary definition of CellCell_AJ, and multivalue definition of ECad_ADJ. Renaming of all the MEM nodes as ADJ. Reannotation with the new 
Updated rule of snail to avoid TGFB/SMAD overrule in EMT
v19
removed p120--|TCF_LEF, this INDUCTION (becuase of the node definition) can actually be discarded since the protein reponsible for it Kaiso, may not be sufficient enough to titrate TCF4 when just B-Cat is present, so we don't need a strong AND in the rule of TFC_LEF
v18
added SNAIL--|miR200, crucial to solve the lock between miR200 and ZEB
v17
added a ROS-->FAK_SRC activation, this goes along with the fact that there is a second spike in SRC activation 45' after the adhesion in concomitance with a ROS peak. And that SRC has Cysteine residues prone to be oxidated and connected with activation.
added FAK_SRC-->JNK, it is reported that FAK_SRC is fundamental for JNK activation by H2O2
v16
add the 3rd phenotypic node to sub-classify SS
removed the requirement of BCat_MEM on ECad_MEM, it is true that is needed for shuttling but we don't have a free pool of BCat to use in this, just the two localizations Cyt/MEM
v15
NFkB-->SLUG (Storci et al 2010). Need a better evidence.
v14b
Model Annotation
v14
- Due to the fact that B-Cat can still be targeted for degradation maybe it make more sense to change the rule for its   nuclear activity to:
B-Cat:=!GSK3B | (!B-Cat-mem & c-MET)
- change names to account for SMBL standard (no - symbol)
- remove CellCellAd--|RAP1 for p120--|RAP1 to  have CellCellAd as output node
v13
Changing the activation of RAP1, by C3G through e-cad internalization from

E-Cad-mem-->RAP1 to E-Cad-->RAP1

this means that  the lack of E-Cad at the membrane, while there is still production of it, implies  higher internalization and thus activation of RAP1
As before the enstablishment of strong cadherin based interaction blocks this activation.

v12
Added B-Cad-mem-->E-Cad-mem to account for the fact that B-Cat may work as a shuttle for proper localization of E.Cad at the membrane


Species
- HGF: levels 0-1; fixed. "Hepatocyte growth factor http://www.uniprot.org/uniprot/P14210  mitogen for mature parenchymal hepatocyte cells, acts as a growth factor for a broad spectrum of tissues and cell types.   0 = HGF Absence 1 = HGF Presence"
- EGF: levels 0-1; fixed. "epidermal growth factor http://www.uniprot.org/uniprot/P01133  EGF stimulates the growth of various epidermal and epithelial tissues in vivo and in vitro and of some fibroblasts in cell culture.   0 = EGF Absence 1 = EGF Presence"
- ECM: levels 0-1; fixed. "Extracellular matrix is the set of component  that support physically and biochemically the surrounding cells. Examples are glycoproteins  0 = Ligand Absence 1 = Ligand Presence"
- TGFB: levels 0-1; fixed. "Transforming growth factor beta-1 http://www.uniprot.org/uniprot/P01137  Multifunctional protein that controls proliferation, differentiation and other functions in many cell types.  0 = Absence of TGFB 1 = Presence of TGFB"
- IL6: levels 0-1; fixed. "Interleukin-6 http://www.uniprot.org/uniprot/P05231  cytokine involved in pro-inflammatory signaling and able to induce nerve differentiation. It has furthermore been linked to EMT in human cervical carcinoma (Miao et al 2014)   0 = IL6 Absence 1 = IL6 Presence"
- DELTA: levels 0-1; fixed. "Delta-like protein 1 http://www.uniprot.org/uniprot/O00548  Transmembrane ligand protein of NOTCH receptors that binds its extracellular domain.  0 = Delta Absence 1 = Delta Presence "
- RPTP_L: levels 0-1; fixed. "Receptor-type tyrosine-protein phosphatase kappa http://www.uniprot.org/uniprot/Q15262  PTPRK is part of the Type IIb PTPR - it interacts homophilically to form dimers   0 = RPTPL Absence 1 = RPTPL Presence"
- FAT4_L: levels 0-1; fixed. "FAT4-Cadherin ligand  0 = FAT4L Absence 1 = FAT4L Presence"
- ROS: levels 0-1; fixed. "Reactive oxygen species present in the extracellular micro-environment.   0 = ROS Absence 1 = ROS Presence"
- WNT: levels 0-1; fixed. "Ligand for members of the frizzled family of seven transmembrane receptors  ex. Wnt-3a  http://www.uniprot.org/uniprot/P56704  0 = WNT Absence 1 = WNT Presence"
- Epidermal growth factor receptor: symbol EGFR; levels 0-1. "Epidermal growth factor receptor http://www.uniprot.org/uniprot/P00533  Receptor tyrosine kinase binding ligands of the EGF family   0 = inactive 1 = active, ligand binding dimer formation and autophosphorylation"
- Hepatocyte growth factor receptor: symbol HGFR; levels 0-1. "Hepatocyte growth factor receptor http://www.uniprot.org/uniprot/P08581  Receptor tyrosine kinase that transduces signals from the extracellular matrix into the cytoplasm by binding to hepatocyte growth factor/HGF ligand  0 = inactive 1 = active, ligand binding dimer formation and autophosphorylation"
- ITG_AB: levels 0-1. "Integrins are transmembrane receptors composed of 2 subunit (alpha and beta) capable of interact and adhere to the ECM. the combination of the different alpha and beta subunits specify the type of ligand (e.g. fibronectin, vitronectin, collagen and laminin.).  0 = normal integrin binding to the ECM 1 = high affinity binding to the ECM, increased avidity for ligand (RAP1 =1)"
- FAK_SRC: levels 0-2. "Focal adhesion kinase 1 http://www.uniprot.org/uniprot/Q05397  Phosphorylated on tyrosine residues upon activation, e.g. upon integrin signaling. Tyr-397 is the major autophosphorylation site, but other kinases can also phosphorylate this residue. Phosphorylation at Tyr-397 promotes interaction with SRC and SRC family members, leading to phosphorylation at Tyr-576, Tyr-577 and at additional tyrosine residues.   Proto-oncogene tyrosine-protein kinase Src http://www.uniprot.org/uniprot/P12931  Normally maintained in an inactive conformation with the SH2 domain engaged with Tyr-530, the SH3 doma
- RAS: levels 0-1. "GTPase HRas http://www.uniprot.org/uniprot/P01112 GTPase KRas http://www.uniprot.org/uniprot/P01116   Involved in the activation of Ras protein signal transduction. Alternates between an inactive form bound to GDP and an active form bound to GTP.   0 = inactive, GDP-binding 1 = active, GTP-binding"
- RAF proto-oncogene serine/threonine-protein kinase: symbol RAF1; levels 0-1. "RAF proto-oncogene serine/threonine-protein kinase http://www.uniprot.org/uniprot/P04049  Serine/threonine-protein kinase that acts as a regulatory link between the membrane-associated Ras GTPases and the MAPK/ERK cascade  0 = inactive 1 = phosphorylated, kinase domain active"
- Dual specificity mitogen-activated protein kinase kinase 1: symbol MEK; levels 0-1. "Dual specificity mitogen-activated protein kinase kinase 1 http://www.uniprot.org/uniprot/Q02750  Dual specificity protein kinase which acts as an essential component of the MAP kinase signal transduction pathway. Binding of extracellular ligands such as growth factors, cytokines and hormones to their cell-surface receptors activates RAS and this initiates RAF1 activation. RAF1 then further activates the dual-specificity protein kinases MAP2K1/MEK1 and MAP2K2/MEK2   0 = inactive 1 = phosphorylated, kinase domain active"
- Mitogen-activated protein kinase 3/1: symbol ERK; levels 0-1. "Mitogen-activated protein kinase 3/1 (ERK1/ERK2) http://www.uniprot.org/uniprot/P27361 http://www.uniprot.org/uniprot/P28482  Serine/threonine kinase which acts as an essential component of the MAP kinase signal transduction pathway. MAPK1/ERK2 and MAPK3/ERK1 are the 2 MAPKs which play an important role in the MAPK/ERK cascade. Phosphorylated by MAP2K1/MEK1 and MAP2K2/MEK2 on Thr-202 and Tyr-204 in response to external stimuli   0 = inactive 1 = phosphorylated, kinase domain active"
- Phosphatidylinositol 3-kinase: symbol PI3K; levels 0-1. "Phosphatidylinositol 4,5-bisphosphate 3-kinase catalytic subunit alpha isoform http://www.uniprot.org/uniprot/P42336  Phosphoinositide-3-kinase (PI3K) that phosphorylates PtdIns (Phosphatidylinositol), PtdIns4P (Phosphatidylinositol 4-phosphate) and PtdIns(4,5)P2 (Phosphatidylinositol 4,5-bisphosphate) to generate phosphatidylinositol 3,4,5-trisphosphate (PIP3)  0 = inactive 1 = kinase active, generates PIP3"
- Integrin-linked protein kinase: symbol ILK; levels 0-1. "Integrin-linked protein kinase http://www.uniprot.org/uniprot/Q13418  Receptor-proximal protein kinase regulating integrin-mediated signal transduction.  0 = inactive 1 = kinase active"
- RAC-alpha serine/threonine-protein kinase: symbol AKT; levels 0-1. "RAC-alpha serine/threonine-protein kinase (AKT1) http://www.uniprot.org/uniprot/P31749 RAC-beta serine/threonine-protein kinase (AKT2) http://www.uniprot.org/uniprot/P31751   AKT1/2 are 2 of 3 closely related serine/threonine-protein kinases (AKT1, AKT2 and AKT3) called the AKT kinase, and which regulate many processes including metabolism, proliferation, cell survival, growth and angiogenesis.Three specific sites, one in the kinase domain (Thr-308) and the two other ones in the C-terminal regulatory region (Ser-473 and Tyr-474), need to be phosphorylated for its full activation.   0 = inacti
- Glycogen synthase kinase-3 beta: symbol GSK3B; levels 0-1. "Glycogen synthase kinase-3 beta http://www.uniprot.org/uniprot/P49841  Constitutively active protein kinase that acts as a negative regulator in the hormonal control of glucose homeostasis, Wnt signaling and regulation of transcription factors and microtubules, by phosphorylating and inactivating glycogen synthase (GYS1 or GYS2), EIF2B, CTNNB1/beta-catenin, APC, AXIN1, DPYSL2/CRMP2, JUN, NFATC1/NFATC, MAPT/TAU and MACF1   0 = inactive 1 = active kinase "
- Segment polarity protein dishevelled homolog 2: symbol DVL; levels 0-1. "Segment polarity protein dishevelled homolog 2 http://www.uniprot.org/uniprot/O14641  Plays a role in the signal transduction pathways mediated by multiple Wnt genes. Participates both in canonical and non-canonical Wnt signaling by binding to the cytoplasmic C-terminus of frizzled family members and transducing the Wnt signal to down-stream effectors.  0 = inactive 1 = active, phosphorylated"
- Casein kinase I isoform epsilon: symbol CK1; levels 0-1. "Casein kinase I isoform epsilon http://www.uniprot.org/uniprot/P49674  Casein kinases are operationally defined by their preferential utilization of acidic proteins such as caseins as substrates. Can phosphorylate a large number of proteins. Participates in Wnt signaling. Phosphorylates DVL1 and DVL2.  0 = inactive 1 = kinase active, removal of inhibitory phoshatase"
- Protocadherin Fat 4: symbol FAT4; levels 0-1. Protocadherin Fat 4 http://www.uniprot.org/uniprot/Q6V0I7  FAT4 plays a role in the maintenance of planar cell polarity as well as in inhibition of YAP1-mediated neuroprogenitor cell proliferation and differentiation.
- Serine/threonine-protein kinase LATS1/2: symbol LATS; levels 0-1. "Serine/threonine-protein kinase LATS1 http://www.uniprot.org/uniprot/O95835 Serine/threonine-protein kinase LATS2 http://www.uniprot.org/uniprot/Q9NRM7  Negative regulator of YAP1 in the Hippo signaling pathway. Phosphorylation of YAP1 by LATS1/2 inhibits its translocation into the nucleus to regulate cellular genes important for cell proliferation, cell death, and cell migration  0 = inactive 1 = phosphorylated active"
- Neurogenic locus notch homolog protein 1: symbol NOTCH; levels 0-1. "Neurogenic locus notch homolog protein 1 http://www.uniprot.org/uniprot/P46531  Functions as a receptor for membrane-bound ligands Jagged1, Jagged2 and Delta1 to regulate cell-fate determination. Upon ligand activation through the released notch intracellular domain (NICD) it forms a transcriptional activator complex.  0 = inactive 1 = active, delta ligand binding"
- YAP_TAZ: levels 0-1. "Transcriptional coactivator YAP1 http://www.uniprot.org/uniprot/P46937 WW domain-containing transcription regulator protein 1 http://www.uniprot.org/uniprot/Q9GZV5  Transcriptional regulator which can act both as a coactivator and a corepressor and is the critical downstream regulatory target in the Hippo signaling pathway. Phosphorylation of YAP1 by LATS1/2 inhibits its translocation into the nucleus to regulate cellular genes important for cell proliferation, cell death, and cell migration.   0 = localized @ cytoplasm 1 = localized  @  nucleus      "
- RPTP: levels 0-1. "Receptor-type tyrosine-protein phosphatase kappa http://www.uniprot.org/uniprot/Q15262  PTPRK is part of the Type IIb PTPR - it interacts homophilically to form dimers  0 = inactive, not expressed 1 = active, homologous RPTP binding dimer formation"
- Ras-related protein Rap-1A/B: symbol RAP1; levels 0-1. "Ras-related protein Rap-1A http://www.uniprot.org/uniprot/P62834 Ras-related protein Rap-1B http://www.uniprot.org/uniprot/P61224  Rap1 is predominantly involved in cell adhesion and cell junction formation.  0 = inactive 1 = activate,  guanine nucleotide-exchange factors (as C3G) "
- TGFBR: levels 0-1. "TGF-beta receptor type-1/2 http://www.uniprot.org/uniprot/P36897 http://www.uniprot.org/uniprot/P37173  Transmembrane serine/threonine kinase forming with the TGF-beta type II serine/threonine kinase receptor, TGFBR2, the non-promiscuous receptor for the TGF-beta cytokines TGFB1, TGFB2 and TGFB3   0 = inactive 1 = active, ligand binding, dimer formation and autophosphorylation"
- Tyrosine-protein kinase JAK1/2: symbol JAK; levels 0-1. "Tyrosine-protein kinase JAK1 http://www.uniprot.org/uniprot/P23458 Tyrosine-protein kinase JAK2 http://www.uniprot.org/uniprot/O60674  Tyrosine kinase of the non-receptor type, involved in the IFN-alpha/beta/gamma signal pathway OR Kinase partner for the interleukin (IL)-2 receptor. ollowing ligand-binding to cell surface receptors, phosphorylates specific tyrosine residues on the cytoplasmic tails of the receptor, creating docking sites for STATs proteins thus phosphgorylating them.  0 = inactive 1 = kinase active, phosphorylated on Tyr residues"
- CTNN1: symbol BCat; levels 0-1. "Catenin beta-1 http://www.uniprot.org/uniprot/P35222  Cytoplasmic when it is unstabilized (high level of phosphorylation) or bound to E-Cadherin. Translocates to the nucleus when it is stabilized (low level of phosphorylation).   0 = not @ nucleus 1 = nuclear localization"
- Nuclear_factor_NFkappaB: symbol NFkB; levels 0-1. "Nuclear factor NF-kappa-B p105 subunit http://www.uniprot.org/uniprot/P19838 Nuclear factor NF-kappa-B p100 subunit http://www.uniprot.org/uniprot/Q00653 Transcription factor p65 http://www.uniprot.org/uniprot/Q04206   NF-kappa-B is a homo- or heterodimeric complex formed by the Rel-like domain-containing proteins RELA/p65, RELB, NFKB1/p105, NFKB1/p50, REL and NFKB2/p52. NF-kappa-B complexes are held in the cytoplasm in an inactive state complexed with members of the NF-kappa-B inhibitor (I-kappa-B) family. In a conventional activation pathway, I-kappa-B is phosphorylated by I-kappa-B kinases
- Mothers_against_decapentaplegic_homolog_2_4: symbol SMAD; levels 0-1. "Mothers against decapentaplegic homolog 2 http://www.uniprot.org/uniprot/Q15796 Mothers against decapentaplegic homolog 4 http://www.uniprot.org/uniprot/Q13485  Receptor-regulated SMAD (R-SMAD) that is an intracellular signal transducer and transcriptional modulator activated by TGF-beta (transforming growth factor) and activin type 1 receptor kinases. Binds the TRE element in the promoter region of many genes that are regulated by TGF-beta and, on formation of the SMAD2/SMAD4 complex, activates transcription  0 = cytoplasmic and transcriptionally inactive 1 = active complex formation SMAD2/4
- Signal transducer and activator of transcription 3: symbol STAT3; levels 0-1. "Signal transducer and activator of transcription 3 http://www.uniprot.org/uniprot/P40763  Signal transducer and transcription activator that mediates cellular responses to interleukins, KITLG/SCF, LEP and other growth factors Shuttles between the nucleus and the cytoplasm. Translocated into the nucleus upon tyrosine phosphorylation and dimerization   0 = cytoplasmic transcriptionally inactive 1 = active dimer formation and localized@nucleus"
- Mitogen_activated_protein_kinase_8_9: symbol JNK; levels 0-1. "Mitogen-activated protein kinase 8 http://www.uniprot.org/uniprot/P45983 Mitogen-activated protein kinase 9 http://www.uniprot.org/uniprot/P45984  Serine/threonine-protein kinase involved in various processes such as cell proliferation, differentiation, migration, transformation and programmed cell death. Extracellular stimuli such as proinflammatory cytokines or physical stress stimulate the stress-activated protein kinase/c-Jun N-terminal kinase (SAP/JNK) signaling pathway.  0 = inactive 1 = phosphorylated active"
- Hypoxia-inducible factor 1-alpha: symbol HIF1a; levels 0-1. "Hypoxia-inducible factor 1-alpha http://www.uniprot.org/uniprot/Q16665  Functions as a master transcriptional regulator of the adaptive response to hypoxia  0 = inactive 1 = active, induces gene expression"
- Serine/threonine-protein kinase PAK 1: symbol PAK; levels 0-1. "Serine/threonine-protein kinase PAK 1 http://www.uniprot.org/uniprot/Q13153  Protein kinase involved in intracellular signaling pathways downstream of integrins and receptor-type kinases that plays an important role in cytoskeleton dynamics, in cell adhesion, migration, proliferation, apoptosis, mitosis, and in vesicle-mediated transport processes.   0 = inactive 1 = phosphorylated active"
- Recombining binding protein suppressor of hairless: symbol CSL; levels 0-1. "Recombining binding protein suppressor of hairless http://www.uniprot.org/uniprot/Q06330   Acts as a transcriptional repressor when it is not associated with Notch proteins. When associated with some NICD product of Notch proteins (Notch intracellular domain), it acts as a transcriptional activator that activates transcription of Notch target genes.  0 = inactive 1 = active as transcription factor when bound to Notch intracellular domain"
- TCF_LEF: levels 0-1. "Transcription factor 4 http://www.uniprot.org/uniprot/P15884 Lymphoid enhancer-binding factor 1 http://www.uniprot.org/uniprot/Q9UJU2  Participates in the Wnt signaling pathway. Activates transcription of target genes in the presence of CTNNB1."
- Zinc finger protein SNAI1: symbol SNAIL; levels 0-1. "Zinc finger protein SNAI1 http://www.uniprot.org/uniprot/O95863  Binds to 3 E-boxes of the E-cadherin/CDH1 gene promoter repressing its expression. Phosphorylation of Snail on Ser 104 and 107 by GSK3B has been proposed to facilitate Snail nuclear exit, unmasking a nuclear export sequence placed between amino acids 132 and 143. Once in the cytosol, further phosphorylation on Ser 96 and 100 by the same protein kinase induces Snail binding to B-TrCP1 ubiquitin ligase, leading to its ubiquitination and degradation. Moreover, the C-terminus of Snail can be phosphorylated by PAK1 resulting in incre
- Zinc finger protein SNAI2: symbol SLUG; levels 0-1. "Zinc finger protein SNAI2 http://www.uniprot.org/uniprot/O43623  Transcriptional repressor that modulates both activator-dependent and basal transcription. Represses E-Cadherin/CDH1 transcription via E-box elements.   0 = not expressed 1 = expressed"
- Zinc finger E-box-binding homeobox 1/2: symbol ZEB; levels 0-1. "Zinc finger E-box-binding homeobox 1 http://www.uniprot.org/uniprot/P37275 Zinc finger E-box-binding homeobox 2 http://www.uniprot.org/uniprot/O60315  Represses E-cadherin transcription by binding to the E box (5'-CANNTG-3')  0 = not expressed 1 = expressed"
- microRNA 200a/b/c: symbol miR200; levels 0-1. "microRNA 200c https://www.ncbi.nlm.nih.gov/gene/406985 microRNA 200b https://www.ncbi.nlm.nih.gov/gene/406984 microRNA 200c https://www.ncbi.nlm.nih.gov/gene/406983   miR200 family members are higly enriched in epithelial tisues while not present in normal fibroblast or other mesenchymal originated cells.  0 = not expressed 1 = expressed"
- Cadherin_1: symbol ECad; levels 0-1. "Cadherin-1 http://www.uniprot.org/uniprot/P12830  Cadherins are calcium-dependent cell adhesion proteins. They preferentially interact with themselves in a homophilic manner in connecting cells; cadherins may thus contribute to the sorting of heterogeneous cell types. Anchored to actin microfilaments through association with alpha-, beta- and gamma-catenin   0  = not expressed 1 = expressed and present in the cytoplasm"
- Cadherin_1: symbol ECad_AJ; levels 0-2. "Cadherin-1 http://www.uniprot.org/uniprot/P12830  Cadherins are calcium-dependent cell adhesion proteins. They preferentially interact with themselves in a homophilic manner in connecting cells; cadherins may thus contribute to the sorting of heterogeneous cell types. Anchored to actin microfilaments through association with alpha-, beta- and gamma-catenin   0 = not @ membrane 1 = localize @ membrane together with BCat, but rapidly internalized 2 = localized @ membrane and stabilized by p120"
- CTNN1: symbol BCat_AJ; levels 0-1. "Catenin beta-1 http://www.uniprot.org/uniprot/P35222  Cytoplasmic when it is unstabilized (high level of phosphorylation) or bound to E-Cadherin. Binding to E-Cadherin juxtmembrane domain connect  the cadherin to the actin cytoskeleton.   0 = not @ membrane 1 = localize @ membrane"
- Catenin delta-1: symbol p120_AJ; levels 0-1. "Catenin delta-1 http://www.uniprot.org/uniprot/O60716  Associates with and regulates the cell adhesion properties of both C-, E- and N-cadherins, being critical for their surface stability   0 = not @ membrane 1 = localize @ membrane"
- AJ: levels 0-2. "Epithelial phenotype output. Adherens Junction Cell-Cell contact.  0 = lack of adherens junction formation 1 = adherens junction formation, by the formation of the complex E-cadherin-β-catenin-p120 at the membrane "
- FA: levels 0-3. "Mesenchymal phenotype output. Focal Adhesion formation between Cell and ECM  0 = lack of migratory capacity 1 = ability to migrate over the ECM by formation of Focal Adhesion complexes"

Logical rules
- Epidermal growth factor receptor: level 1 if (EGF or (FAK_SRC:2 and ITG_AB) or TGFBR) and not RPTP; otherwise 0
   inputs: FAK_SRC (activates), EGF (activates), TGFBR (activates), ITG_AB (activates), RPTP (inhibits)
- Hepatocyte growth factor receptor: level 1 if (HGF or ITG_AB) and not RPTP; otherwise 0
   inputs: HGF (activates), ITG_AB (activates), RPTP (inhibits)
- ITG_AB: level 1 if ECM and RAP1; otherwise 0
   inputs: Ras-related protein Rap-1A/B (activates), ECM (activates)
- FAK_SRC: level 2 if (ROS and ITG_AB) or (ITG_AB and HGFR and EGFR); level 1 if (ROS and not ITG_AB) or ((EGFR or HGFR) and not ITG_AB) or (ITG_AB and not (ROS or (EGFR and HGFR))); otherwise 0
   inputs: Hepatocyte growth factor receptor (activates), ITG_AB (activates), ROS (activates), Epidermal growth factor receptor (activates)
- RAS: level 1 if EGFR or FAK_SRC or JAK or HGFR or TGFBR; otherwise 0
   inputs: FAK_SRC (activates), Hepatocyte growth factor receptor (activates), TGFBR (activates), Tyrosine-protein kinase JAK1/2 (activates), Epidermal growth factor receptor (activates)
- RAF proto-oncogene serine/threonine-protein kinase: level 1 if RAS; otherwise 0
   inputs: RAS (activates)
- Dual specificity mitogen-activated protein kinase kinase 1: level 1 if RAF1; otherwise 0
   inputs: RAF proto-oncogene serine/threonine-protein kinase (activates)
- Mitogen-activated protein kinase 3/1: level 1 if MEK; otherwise 0
   inputs: Dual specificity mitogen-activated protein kinase kinase 1 (activates)
- Phosphatidylinositol 3-kinase: level 1 if RAS or FAK_SRC; otherwise 0
   inputs: FAK_SRC (activates), RAS (activates)
- Integrin-linked protein kinase: level 1 if ITG_AB and PI3K; otherwise 0
   inputs: Phosphatidylinositol 3-kinase (activates), ITG_AB (activates)
- RAC-alpha serine/threonine-protein kinase: level 1 if PI3K and ILK; otherwise 0
   inputs: Phosphatidylinositol 3-kinase (activates), Integrin-linked protein kinase (activates)
- Glycogen synthase kinase-3 beta: level 1 if not AKT and not ERK and not DVL; otherwise 0
   inputs: RAC-alpha serine/threonine-protein kinase (inhibits), Mitogen-activated protein kinase 3/1 (inhibits), Segment polarity protein dishevelled homolog 2 (inhibits)
- Segment polarity protein dishevelled homolog 2: level 1 if CK1 and YAP_TAZ; otherwise 0
   inputs: YAP_TAZ (activates), Casein kinase I isoform epsilon (activates)
- Casein kinase I isoform epsilon: level 1 if WNT; otherwise 0
   inputs: WNT (activates)
- Protocadherin Fat 4: level 1 if FAT4_L and not ERK; otherwise 0
   inputs: Mitogen-activated protein kinase 3/1 (inhibits), FAT4_L (activates)
- Serine/threonine-protein kinase LATS1/2: level 1 if (FAT4 or (ECad_AJ and BCat_AJ)) and not PI3K; otherwise 0
   inputs: Protocadherin Fat 4 (activates), Phosphatidylinositol 3-kinase (inhibits), CTNN1 (BCat_AJ) (activates), Cadherin_1 (ECad_AJ) (activates)
- Neurogenic locus notch homolog protein 1: level 1 if DELTA; otherwise 0
   inputs: DELTA (activates)
- YAP_TAZ: level 1 if not LATS; otherwise 0
   inputs: Serine/threonine-protein kinase LATS1/2 (inhibits)
- RPTP: level 1 if RPTP_L and not FAK_SRC:2 and not ROS; otherwise 0
   inputs: FAK_SRC (inhibits), RPTP_L (activates), ROS (inhibits)
- Ras-related protein Rap-1A/B: level 1 if FAK_SRC or (ECad_AJ:2 and not p120_AJ); otherwise 0
   inputs: FAK_SRC (activates), Catenin delta-1 (inhibits), Cadherin_1 (ECad_AJ) (activates)
- TGFBR: level 1 if TGFB; otherwise 0
   inputs: TGFB (activates)
- Tyrosine-protein kinase JAK1/2: level 1 if IL6 or EGFR; otherwise 0
   inputs: IL6 (activates), Epidermal growth factor receptor (activates)
- CTNN1 (BCat): level 1 if not GSK3B or not BCat_AJ or HGFR; otherwise 0
   inputs: Glycogen synthase kinase-3 beta (inhibits), Hepatocyte growth factor receptor (activates), CTNN1 (BCat_AJ) (inhibits)
- Nuclear_factor_NFkappaB: level 1 if AKT or CSL or ROS or TGFBR; otherwise 0
   inputs: TGFBR (activates), RAC-alpha serine/threonine-protein kinase (activates), ROS (activates), Recombining binding protein suppressor of hairless (activates)
- Mothers_against_decapentaplegic_homolog_2_4: level 1 if TGFBR and YAP_TAZ; otherwise 0
   inputs: TGFBR (activates), YAP_TAZ (activates)
- Signal transducer and activator of transcription 3: level 1 if JAK or FAK_SRC; otherwise 0
   inputs: FAK_SRC (activates), Tyrosine-protein kinase JAK1/2 (activates)
- Mitogen_activated_protein_kinase_8_9: level 1 if (TGFBR or ROS or FAK_SRC) and not RPTP; otherwise 0
   inputs: FAK_SRC (activates), TGFBR (activates), ROS (activates), RPTP (inhibits)
- Hypoxia-inducible factor 1-alpha: level 1 if NFkB and STAT3; otherwise 0
   inputs: Nuclear_factor_NFkappaB (activates), Signal transducer and activator of transcription 3 (activates)
- Serine/threonine-protein kinase PAK 1: level 1 if FAK_SRC or PI3K; otherwise 0
   inputs: FAK_SRC (activates), Phosphatidylinositol 3-kinase (activates)
- Recombining binding protein suppressor of hairless: level 1 if NOTCH and not DVL; otherwise 0
   inputs: Segment polarity protein dishevelled homolog 2 (inhibits), Neurogenic locus notch homolog protein 1 (activates)
- TCF_LEF: level 1 if BCat; otherwise 0
   inputs: CTNN1 (BCat) (activates)
- Zinc finger protein SNAI1: level 1 if (SMAD or ERK or CSL or JNK or NFkB) and (not GSK3B or HIF1a) and (not GSK3B or PAK or STAT3) and (not TCF_LEF or SMAD or (ERK and CSL and JNK) or (ERK and CSL and NFkB) or (ERK and JNK and NFkB) or (CSL and JNK and NFkB)); otherwise 0
   inputs: Glycogen synthase kinase-3 beta (inhibits), Mitogen_activated_protein_kinase_8_9 (activates), Nuclear_factor_NFkappaB (activates), TCF_LEF (inhibits), Hypoxia-inducible factor 1-alpha (activates), Mothers_against_decapentaplegic_homolog_2_4 (activates), Mitogen-activated protein kinase 3/1 (activates), Serine/threonine-protein kinase PAK 1 (activates), Signal transducer and activator of transcription 3 (activates), Recombining binding protein suppressor of hairless (activates)
- Zinc finger protein SNAI2: level 1 if (TCF_LEF or ERK or CSL or HIF1a) and not miR200 and not GSK3B; otherwise 0
   inputs: Glycogen synthase kinase-3 beta (inhibits), TCF_LEF (activates), Hypoxia-inducible factor 1-alpha (activates), Mitogen-activated protein kinase 3/1 (activates), microRNA 200a/b/c (inhibits), Recombining binding protein suppressor of hairless (activates)
- Zinc finger E-box-binding homeobox 1/2: level 1 if not miR200 and (SNAIL or SLUG); otherwise 0
   inputs: Zinc finger protein SNAI2 (activates), microRNA 200a/b/c (inhibits), Zinc finger protein SNAI1 (activates)
- microRNA 200a/b/c: level 1 if not ZEB and not SNAIL; otherwise 0
   inputs: Zinc finger protein SNAI1 (inhibits), Zinc finger E-box-binding homeobox 1/2 (inhibits)
- Cadherin_1 (ECad): level 1 if (not SNAIL or miR200) and not SLUG and not ZEB; otherwise 0
   inputs: Zinc finger protein SNAI2 (inhibits), microRNA 200a/b/c (activates), Zinc finger protein SNAI1 (inhibits), Zinc finger E-box-binding homeobox 1/2 (inhibits)
- Cadherin_1 (ECad_AJ): level 2 if ECad and BCat_AJ and (RPTP or not FAK_SRC); level 1 if ECad and not BCat_AJ and (RPTP or not FAK_SRC); otherwise 0
   inputs: FAK_SRC (inhibits), Cadherin_1 (ECad) (activates), CTNN1 (BCat_AJ) (activates), RPTP (activates)
- CTNN1 (BCat_AJ): level 1 if ECad_AJ and not JNK and (RPTP or not FAK_SRC); otherwise 0
   inputs: FAK_SRC (inhibits), Mitogen_activated_protein_kinase_8_9 (inhibits), Cadherin_1 (ECad_AJ) (regulates), RPTP (activates)
- Catenin delta-1: level 1 if ECad_AJ and not CK1 and (RAP1 or p120_AJ); otherwise 0
   inputs: Ras-related protein Rap-1A/B (activates), Catenin delta-1 (activates), Casein kinase I isoform epsilon (inhibits), Cadherin_1 (ECad_AJ) (activates)
- AJ: level 2 if ECad and ECad_AJ; level 1 if ECad and not ECad_AJ; otherwise 0
   inputs: Cadherin_1 (ECad) (activates), Cadherin_1 (ECad_AJ) (activates)
- FA: level 3 if ITG_AB and FAK_SRC and PAK; level 2 if FAK_SRC and PAK; level 1 if FAK_SRC or PAK; otherwise 0
   inputs: FAK_SRC (activates), ITG_AB (activates), Serine/threonine-protein kinase PAK 1 (activates)